Possible Homo sapiens genes, matched automatically to the figure's text: WNT6, WNT7A, WNT7B, TRAF3, FHL2, TRAF5, WNT4, TRAF2, WNT3, WNT5A, TNFSF11, TNFRSF11A, WNT10A, WNT16, WNT9A, WNT8A, WNT8B, WNT2, TRRAP, TRAF6, WNT1, TRAF1, WNT3A, WNT2B, WNT9B, TRAF4, WNT11, TRAF7, WNT5B, WNT10B

Caption: Regulation of OC differentiation and OC-osteoblast coupling. Pathways identified by our microarray analyses as potentially modulated by RTV and reversed by pharmacological doses of IFN-γ are indicated. Based on additional experimental data, the Wnt/β-catenin pathway, critical to induction of osteoblast differentiation and activity, is postulated to also have a direct inhibitory role in OC differentiation. (Diagram format derived from References and ).
Paper: WNT/β-Catenin Signaling Is Involved in Regulation of Osteoclast Differentiation by Human Immunodeficiency Virus Protease Inhibitor Ritonavir. Rozbeh Modarresi, et al. Am J Pathol. 2009 Jan;174(1):123-135. PMC2631325, Figure 8
Pathway figure: Regulation of OC differentiation and OC-osteoblast coupling
